MNXR135349: Formate acetyltransferase-glycine dihydroflavodoxin:S-adenosyl-L-methionine oxidoreductase (S-adenosyl-L-methionine cleaving)

Reaction: 5'-deoxyadenosine + [Pyruvate formate-lyase]-glycine radical + Flavodoxin semiquinone + L-methionine = S-adenosyl-L-methionine + Dihydroflavodoxin + C-Protein
Not balanced or not checked.
Compounds:
- 5'-deoxyadenosine (MNXM1103313; chebi:17319), C10H13N5O3, charge 0, SMILES C[C@H]1O[C@@H](N2C=NC3=C2N=CN=C3N)[C@H](O)[C@@H]1O
- [Pyruvate formate-lyase]-glycine radical (MNXM726264; chebi:10175), C3H3N2O2*2, charge 0, SMILES [*]NC(=O)[CH]NC([*])=O
- Flavodoxin semiquinone (MNXM731825; seedM:cpd12674)
- L-methionine (MNXM738804; chebi:57844), C5H11NO2S, charge 0, SMILES CSCC[C@H]([NH3+])C(=O)[O-]
- S-adenosyl-L-methionine (MNXM1363767; chebi:59789), C15H23N6O5S, charge 1, SMILES C[S+](CC[C@H]([NH3+])C(=O)[O-])C[C@H]1O[C@@H](N2C=NC3=C2N=CN=C3N)[C@H](O)[C@@H]1O
- Dihydroflavodoxin (MNXM2662; keggC:C05196)
- C-Protein (MNXM729439; chebi:3254), C3H4N2O2*2, charge 0, SMILES [*]NC(=O)CNC([*])=O
EC numbers: 1.97.1.4 ([formate-C-acetyltransferase]-activating enzyme)

The same reaction in each source database:
- ModelSEED rxn06768 (Formate acetyltransferase-glycine dihydroflavodoxin:S-adenosyl-L-methionine oxidoreductase (S-adenosyl-L-methionine cleaving); (S-adenosyl-L-methionine cleaving); Formate acetyltransferase-glycine; Protein-glycine,dihydroflavodoxin:S-adenosyl-L-methionine oxidoreductase (S-adenosyl-L-methionine cleaving); R04710; dihydroflavodoxin:S-adenosyl-L-methionine oxidoreductase): S-Adenosyl-L-methionine + Dihydroflavodoxin + [Formate C-acetyltransferase]-glycine = L-Methionine + 5'-Deoxyadenosine + Flavodoxin semiquinone + [Formate C-acetyltransferase]-glycin-2-yl radical
